Compound: 5-Dehydrofumagillol
KEGG compound C22619
Also called: 5-Keto-fumagillol

## Properties
Formula: C16H24O4
Exact mass: 280.1675
Mol weight: 280.36

## Reactions
Fumagillol + NADP+ <=> 5-Dehydrofumagillol + NADPH + H+ (R13106, EC 1.1.1.437)
S-Adenosyl-L-methionine + 5-Dehydro-6-demethoxy-6-hydroxyfumagillol <=> S-Adenosyl-L-homocysteine + 5-Dehydrofumagillol (R13123, EC 2.1.1.387)

## Pathways
Biosynthesis of various antibiotics (map00998)
Metabolic pathways (map01100)
Biosynthesis of secondary metabolites (map01110)

## Modules
Fumagillin biosynthesis, farnesyl-PP => fumagillin (M00969)

## Cross-references
PubChem: 497619978
